Mycobacterium tuberculosis Rv2419c, the missing glucosyl-3-phosphoglycerate phosphatase for the second step in methylglucose lipopolysaccharide biosynthesis
Mycobacterium tuberculosis Rv2419c, the missing glucosyl-3-phosphoglycerate phosphatase for the second step in methylglucose lipopolysaccharide biosynthesis. Vítor Mendes, et al. Sci Rep. 2011;1:177. PMC3240985, F1

Confirmed activities are shaded in blue. White boxes indicate putative/deduced enzyme activities. Genes linked to the MGLP pathway by mutagenesis studies are indicated in red. GpgS, glucosyl-3-phosphoglycerate synthase; GpgP, glucosyl-3-phosphoglycerate phosphatase; DggS, di-glucosylglycerate synthase; GT, glucosyltransferases; MeTr, methyltransferases; AcTr, acyltransferases.

Automatic matches of the figure's words to Homo sapiens gene names (unchecked): NCOA3
